SNRPE (Homo sapiens): relations recorded in Comparative Toxicogenomics Database
Pathway Commons computed the links between genes from records about chemicals. Many just mean that two genes share a chemical or a treatment in the cited papers.

SNRPE has its expression controlled by INS [PMID 28628672].
SNRPE has its state changed by AQP7 [PMID 11972053, 32406909]; AQP9 [PMID 11972053, 19341753, 32406909]; AS3MT [PMID 28537708, 32406909]; CTSL [PMID 23968587, 32406909]; GSTO1 [PMID 16930657, 32406909]; OGA; PNP [PMID 12928150, 19248796, 32406909]; SLCO1B1 [PMID 16479312, 32406909].
SNRPE is affected by 3-isobutyl-1-methyl-7H-xanthine [PMID 28628672]; 4,4'-sulfonyldiphenol [PMID 28628672]; Arsenic Trioxide [PMID 20458559]; Bisphenol B [PMID 34186270]; Lactic Acid [PMID 30851411]; Yessotoxin [PMID 30679557]; Zinc deficiency [PMID 18356318]; aristolochic acid A [PMID 33212167]; arsenite(3-) [PMID 32406909]; bisphenol A [PMID 29275510, 30903817, 33376534]; bisphenol F [PMID 28628672, 34186270]; cadmium atom [PMID 35301059]; dexamethasone [PMID 28628672]; dicrotophos [PMID 28302478]; doxorubicin [PMID 29385562]; enzyme inhibitor [PMID 23301498]; indometacin [PMID 28628672]; ivermectin [PMID 32959892]; methylmercury chloride [PMID 28001369]; phenobarbital [PMID 19159669]; sodium arsenite [PMID 29361514, 34032870]; testosterone enanthate [PMID 17440010]; tetrahydropalmatine [PMID 20109541]; torkinib [PMID 30679557]; trichostatin A [PMID 24935251].
SNRPE is affected by urethane [PMID 28818685]; valproic acid [PMID 23179753, 24935251].
SNRPE is in a complex with G3BP1.